Organism: Cereibacter sphaeroides (strain KD131 / KCTC 12085) (Rhodobacter sphaeroides)

Sub-pathway: 7,8-dihydroneopterin triphosphate from GTP
Step 1 of 1: GTP cyclohydrolase FolE2, gene folE2 (RSKD131_0160), UniProt B9KM22, EC 3.5.4.16
  GTP + H2O = 7,8-dihydroneopterin 3'-triphosphate + formate + H(+) [RHEA:17473]
  Function: Converts GTP to 7,8-dihydroneopterin triphosphate.
  Evidence for the pathway: by sequence model

Pathway: 7,8-dihydroneopterin triphosphate biosynthesis (cofactor biosynthesis) in Cereibacter sphaeroides (strain KD131 / KCTC 12085) (Rhodobacter sphaeroides).
